Enzyme: BTK
Species: Rattus norvegicus
Database: iPTMnet
Note: the organism is that of the substrates

Substrates (phosphorylation sites) (1):
- Plcg2 (phospholipase C, gamma 2): Y1197 (UniProt); PMID 10498607
